Prostaglandin E2 receptor EP3 subtype (gene PTGER3, UniProt P34979, BMDBP01610)

Organism: Bos taurus
Type: enzyme
Specific function: Receptor for prostaglandin E2 (PGE2) (PubMed:8396726). The various isoforms have identical ligand binding properties but interact with different second messenger systems: isoform EP3A couples to G(i)/G(o) proteins; isoform EP3B and isoform EP3C couple to G(s), and isoform EP3D couples to G(i), G(s) and G(p) (PubMed:8396726). Required for normal development of fever in response to pyrinogens, including IL1B, prostaglandin E2 and bacterial lipopolysaccharide (LPS). Required for normal potentiation of platelet aggregation by prostaglandin E2, and thus plays a role in the regulation of blood coagulation. Required for increased HCO3(-) secretion in the duodenum in response to mucosal acidification, and thereby contributes to the protection of the mucosa against acid-induced ulceration. Not required for normal kidney function, normal urine volume and osmolality (By similarity).

Associated metabolites
Adenosine monophosphate; Sodium; Prostaglandin E2; Water